cholate + L-phenylalanine = L-phenylalanocholate + H2O
Rhea reaction RHEA:79123

Left side:
- cholate: CHEBI:29747; formula C24H39O5, charge -1; SMILES C[C@H](CCC(=O)[O-])[C@H]1CC[C@H]2[C@@H]3[C@H](O)C[C@@H]4C[C@H](O)CC[C@]4(C)[C@H]3C[C@H](O)[C@]12C
- L-phenylalanine [L-phenylalanine zwitterion]: CHEBI:58095; formula C9H11NO2, charge 0; SMILES [NH3+][C@@H](Cc1ccccc1)C(=O)[O-]
Right side:
- L-phenylalanocholate: CHEBI:229714; formula C33H48NO6, charge -1; SMILES C[C@H](CCC(=O)N[C@@H](Cc1ccccc1)C(=O)[O-])[C@H]1CC[C@H]2[C@@H]3[C@H](O)C[C@@H]4C[C@H](O)CC[C@]4(C)[C@H]3C[C@H](O)[C@]12C
- H2O [water]: CHEBI:15377; formula H2O, charge 0; SMILES O
Reaction SMILES (left to right): [H][C@@]12C[C@H](O)CC[C@]1(C)[C@@]1([H])C[C@H](O)[C@@]3(C)[C@@]([H])(CC[C@]3([H])[C@H](C)CCC(=O)[O-])[C@]1([H])[C@H](O)C2.[NH3+][C@@H](CC1=CC=CC=C1)C(=O)[O-]>>[H][C@@]12C[C@H](O)CC[C@]1(C)[C@@]1([H])C[C@H](O)[C@@]3(C)[C@@]([H])(CC[C@]3([H])[C@H](C)CCC(=O)N[C@@H](CC3=CC=CC=C3)C(=O)[O-])[C@]1([H])[C@H](O)C2.[H]O[H]
Status: approved, chemically balanced.
Gene Ontology function: GO:7770006 L-phenylalanine conjugated cholate hydrolase activity
Specific form of: an L-alpha-amino acid + cholate = an N-choloyl-L-alpha-amino acid + H2O (RHEA:79087)

Enzymes curated in Swiss-Prot (1 proteins, 1 organisms):
- Clostridium perfringens (strain 13 / Type A): cbh, Bile salt hydrolase/transferase (P54965; physiological direction left-to-right; experimental; PMID:38326608)

Literature: PMID:38326608
